Organism: Rhizobium leguminosarum bv. trifolii (strain WSM2304)

Sub-pathway: protoporphyrinogen-IX from coproporphyrinogen-III (O2 route)
Step 1 of 1: Oxygen-dependent coproporphyrinogen-III oxidase, gene hemF (Rleg2_2786), UniProt B5ZY73, EC 1.3.3.3
  coproporphyrinogen III + O2 + 2 H(+) = protoporphyrinogen IX + 2 CO2 + 2 H2O [RHEA:18257]
  Cofactors: a divalent metal cation
  Location: Cytoplasm
  Function: Involved in the heme biosynthesis. Catalyzes the aerobic oxidative decarboxylation of propionate groups of rings A and B of coproporphyrinogen-III to yield the vinyl groups in protoporphyrinogen-IX.
  Evidence for the pathway: by sequence model

Pathway: protoporphyrin-IX biosynthesis (porphyrin-containing compound metabolism) in Rhizobium leguminosarum bv. trifolii (strain WSM2304).
